Ortholog: 4-hydroxyacetophenone monooxygenase
KEGG ortholog K14520
Symbol: hapE
EC: 1.14.13.84

[Reactions catalysed]
4'-Hydroxyacetophenone + NADPH + H+ + Oxygen <=> 4-Hydroxyphenyl acetate + NADP+ + H2O (R06892)

[Pathways]
Bisphenol degradation (map00363)
Metabolic pathways (map01100)
Microbial metabolism in diverse environments (map01120)

[Functional classification]
Enzymes > 1. Oxidoreductases > 1.14  Acting on paired donors, with incorporation or reduction of molecular oxygen > 1.14.13  With NADH or NADPH as one donor, and incorporation of one atom of oxygen into the other donor > 1.14.13.84  4-hydroxyacetophenone monooxygenase

[Cross-references]
GO: 0033767

[References]
Kamerbeek NM et al. 4-Hydroxyacetophenone monooxygenase from Pseudomonas fluorescens ACB. A novel flavoprotein catalyzing Baeyer-Villiger oxidation of aromatic compounds. Eur J Biochem 268:2547-57 (2001) doi:10.1046/j.1432-1327.2001.02137.x
